Compensatory model that is mediated by the Wnt signaling pathway and p53 in mESCs
A puzzling role of p53 in mouse embryonic stem cells. Mangmang Li, et al. Cell Cycle. ;9(9):1669-1670. PMC3273866, F1

The compensatory model that is mediated by the Wnt signaling pathway and p53 in mESCs. Facing various stresses, p53 is activated and induces the production of Wnt ligands. Wnt ligands are secreted to delay the differentiation of neighboring cells in a paracrine manner, presumably giving them more time to divide and compensate the loss of stressed mESCs.
